Left side:
- a 2'-deoxyuridine in double-stranded DNA: GENERIC:17071; reactive part a dUMP residue (CHEBI:133902)
- H2O [water]: CHEBI:15377; formula H2O, charge 0; SMILES O
Right side:
- a 2'-deoxyribose 5'-monophosphate in double-stranded DNA: GENERIC:14231; reactive part a 2'-deoxyribose 5'-monophosphate residue (CHEBI:139095)
- uracil: CHEBI:17568; formula C4H4N2O2, charge 0; SMILES O=c1cc[nH]c(=O)[nH]1
Reaction SMILES (left to right): *O[C@H]1C[C@H](N2C=CC(=O)NC2=O)O[C@@H]1COP(*)(=O)[O-].[H]O[H]>>*O[C@H]1CC(O)O[C@@H]1COP(*)(=O)[O-].O=C1C=CNC(=O)N1
Status: approved, chemically balanced.

Enzymes curated in Swiss-Prot (2 proteins, 2 organisms):
- Homo sapiens (Human): UNG, Uracil-DNA glycosylase (P13051; physiological direction left-to-right; experimental; PMID:15967827, PMID:22521144, PMID:8900285, PMID:9776759)
- Mus musculus (Mouse): Ung, Uracil-DNA glycosylase (P97931; physiological direction left-to-right; experimental; PMID:22521144)

Literature: PMID:7819187

These participants make up RHEA:81455: a 2'-deoxyuridine in double-stranded DNA + H2O = a 2'-deoxyribose 5'-monophosphate in double-stranded DNA + uracil
